Reaction: butanal + CoA + NAD(+) = NADH + butanoyl-CoA + H(+)
Mass and charge balanced.
Compounds:
- butanal (MNXM1017; chebi:15743), C4H8O, charge 0, SMILES CCCC=O
- CoA (MNXM727276; chebi:57287), C21H32N7O16P3S, charge -4, SMILES CC(C)(COP(=O)([O-])OP(=O)([O-])OC[C@H]1O[C@@H](N2C=NC3=C2N=CN=C3N)[C@H](O)[C@@H]1OP(=O)([O-])[O-])[C@@H](O)C(=O)NCCC(=O)NCCS
- NAD(+) (MNXM8; chebi:57540), C21H26N7O14P2, charge -1, SMILES NC(=O)C1=CC=C[N+]([C@@H]2O[C@H](COP(=O)([O-])OP(=O)([O-])OC[C@H]3O[C@@H](N4C=NC5=C4N=CN=C5N)[C@H](O)[C@@H]3O)[C@@H](O)[C@H]2O)=C1
- NADH (MNXM10; chebi:57945), C21H27N7O14P2, charge -2, SMILES NC(=O)C1=CN([C@@H]2O[C@H](COP(=O)([O-])OP(=O)([O-])OC[C@H]3O[C@@H](N4C=NC5=C4N=CN=C5N)[C@H](O)[C@@H]3O)[C@@H](O)[C@H]2O)C=CC1
- butanoyl-CoA (MNXM1104300; chebi:57371), C25H38N7O17P3S, charge -4, SMILES CCCC(=O)SCCNC(=O)CCNC(=O)[C@H](O)C(C)(C)COP(=O)([O-])OP(=O)([O-])OC[C@H]1O[C@@H](N2C=NC3=C2N=CN=C3N)[C@H](O)[C@@H]1OP(=O)([O-])[O-]
- H(+) (MNXM1; mnx:PROTON), H, charge 1, SMILES [H+]

The same reaction in each source database:
- BiGG: Butanoyl-CoA + H+ + Nicotinamide adenine dinucleotide - reduced = Butanal C4H8O + Coenzyme A + Nicotinamide adenine dinucleotide
- BiGG: Butanal C4H8O + Coenzyme A + Nicotinamide adenine dinucleotide = Butanoyl-CoA + H+ + Nicotinamide adenine dinucleotide - reduced
- KEGG: Butanal + CoA + NAD+ <=> Butanoyl-CoA + NADH + H+
- Rhea: butanal + NAD(+) + CoA = butanoyl-CoA + NADH + H(+)
- SABIO-RK: NAD+ + Coenzyme A + Butanal = NADH + H+ + Butanoyl-CoA
- ModelSEED: NAD + CoA + Butanal = NADH + H+ + Butyryl-CoA
- VMH: Nicotinamide adenine dinucleotide + Coenzyme A + Butanal => h + Nicotinamide adenine dinucleotide - reduced + Butanoyl-CoA

Names: Butanal:NAD+ oxidoreductase (CoA-acylating), chloroplast; Butyryl-coA reductase (NADH); butanal:NAD+ oxidoreductase (CoA-acylating); R01172; butanal dehydrogenase; butanal:NAD(P)+ oxidoreductase (CoA-acylating); butyraldehyde:NAD+ oxidoreductase (CoA-acetylating); butanal:NAD+ oxidoreductase (CoA-acylating), chloroplast; R_BNORh; acetaldehyde dehydrogenase (acetylating); propanal dehydrogenase (CoA-propanoylating)
EC numbers: 1.2.1.10 (acetaldehyde dehydrogenase (acetylating)); 1.2.1.57 (butanal dehydrogenase); 1.2.1.87 (propanal dehydrogenase (CoA-propanoylating))
Source identifiers: BiGG BNORh, BiGG BTCOARx, KEGG R01172, Rhea 22968, SABIO-RK 1409, ModelSEED rxn00869, ModelSEED rxn34627, VMH BTALDH
MetaNetX MNXR153111
